Glycerophospholipid metabolism in Dehalococcoides mccartyi (strain ATCC BAA-2266 / KCTC 15142 / 195) (Dehalococcoides ethenogenes (strain 195))

Class: Membrane lipid metabolism

Member: Glycerol-3-phosphate dehydrogenase [NAD(P)+], gene gpsA (DET1397), UniProt Q3Z6P3, EC 1.1.1.94
  dihydroxyacetone phosphate + NADH + H(+) => sn-glycerol 3-phosphate + NAD(+) [RHEA:11092]
  dihydroxyacetone phosphate + NADPH + H(+) => sn-glycerol 3-phosphate + NADP(+) [RHEA:11096]
  Location: Cytoplasm
  Function: Catalyzes the reduction of the glycolytic intermediate dihydroxyacetone phosphate (DHAP) to sn-glycerol 3-phosphate (G3P), the key precursor for phospholipid synthesis.
  Evidence for the pathway: by sequence model
